Monofucosyllactoisooctaosylceramide (cpd21666) in ModelSEED biochemistry

KEGG G10511

Formed in:
- GDP-L-fucose + iso-nLc8Cer <=> GDP + Monofucosyllactoisooctaosylceramide (rxn39602)
Consumed in:
- GDP-L-fucose + Monofucosyllactoisooctaosylceramide <=> GDP + (Gal)4(Glc)1(GlcNAc)3(LFuc)2(Cer)1 (rxn39603)